Target: NUTM1
Organism: Homo sapiens
Identifier: Q86Y26
Protein name: NUT family member 1

Regulation collected from pathway and interaction resources:
1. FOXP3 (Forkhead box protein P3) regulates transcription of NUTM1 [HTRIdb; PMID 20554955]
2. Binding partners, no direction known: ALOX5 [HuRI, IntAct; PMID 25416956, 31515488]; P4HA3 [HuRI, IntAct; PMID 25416956, 31515488]

Intercellular roles and location: intracellular